One subsystem of OptFlux repository model iOD907, a genome-scale metabolic model of Kluyveromyces lactis NRRL Y-1140: 1 reaction and 2 genes.

1. R02549 C3 (4-Aminobutyraldehyde+NAD++H2O<=>4-Aminobutanoate+NADH+H+), EC 1.2.1.19, 1.2.1.3
   C00001 H2O + C00003 NAD+ + C00555 4-Aminobutyraldehyde <=> C00004 NADH + C00334 4-Aminobutanoate + C00080 H+  (cytoplasmic)
   Genes: ALD2_KLULA_KLLA0D09999g or ALD3_KLULA_KLLA0D10021g
   KEGG R02549

Genes: ALD2_KLULA_KLLA0D09999g, ALD3_KLULA_KLLA0D10021g

Subsystem: Arginine and proline metabolism and beta-Alanine metabolism